Organism: Arabidopsis thaliana
Source: PlantGSEA

Genes (103):
ADK1, ADK2, AMI1, AT1G06000, AT1G15330, AT1G17310, AT1G32250, AT1G64405, AT1G77200, AT2G17845, AT2G21420, AT2G22760, AT2G40250, AT2G44010, AT3G14380, AT3G53040, AT3G56350, AT4G10260, AT4G14815, AT5G11080, AT5G17080, AT5G24820, AT5G28470, AT5G50540, AT5G63370,
BLI, BNS, BZIP60, CBSX4, CENP-C, COW1, CVP2, CYP707A1, CYP707A2, CYP707A3, CYP707A4, DAZ2, DFO, DREB26, ECIP1, eIF6B, EYE, FAR6, FER, GRP2, HAT1, HDG11, HMA2, HMA4, HOG1,
IQD27, LATE, LYK4, MIR160a, MLH1, MLO4, MSRB1, MSRB2, MYB26, MYB87, MYB99, NAC066, NST1, OBE1, OBE2, OCT1, OXP1, P5CS2, PLP3a, PMSR4, PRD1, PTF1, PUB13, PUB17, PUB18,
PUB29, PUB45, PUB9, PUM9, RPT2a, RR24, SAHH2, SAUL1, SHP1, SK5, SUS1, SUS3, SUS4, SUS5, SUS6, SYP125, SYP72, TAAC, TCP10, TCP17, TCP2, TCP24, TCP3, TCP4, TCP5,
TOC64-III, TOC64-V, TPS21

Gene list: FLOWER_BUD
PO:0000056 flower bud
Collection: other
